MNXR94669: 6-glutamyl-10FTHF transport, lysosomal

Reaction: 10-formyltetrahydrofolate-[Glu](6) (MNXM3429) [side 1] = 10-formyltetrahydrofolate-[Glu](6) (MNXM3429) [side 2]
Mass and charge balanced. Transport between compartments.
Compounds:
- 10-formyltetrahydrofolate-[Glu](6) (MNXM3429; biggM:10fthf6glu), C45H51N12O22, charge -7, SMILES [H]/N=C1\N=C([O-])C2=C(NCC(CN(C=O)C3=CC=C(C(=O)N[C@H](CCC([O-])=NC(CCC([O-])=NC(CCC([O-])=NC(CCC([O-])=NC(CCC([O-])=NC(CCC(=O)[O-])C(=O)O)C(=O)O)C(=O)O)C(=O)O)C(=O)O)C(=O)O)C=C3)N2)N1

The same reaction in each source database:
- BiGG 10FTHF6GLUtl (6-glutamyl-10FTHF transport, lysosomal): 10-formyltetrahydrofolate-[Glu](6) [lysosome] = 10-formyltetrahydrofolate-[Glu](6) [cytosol]
- BiGG 10FTHF6GLUtm (6-glutamyl-10FTHF transport, mitochondrial): 10-formyltetrahydrofolate-[Glu](6) [cytosol] = 10-formyltetrahydrofolate-[Glu](6) [mitochondrion]
- BiGG EX_10fthf6glu_e (10-formyltetrahydrofolate-[Glu](6) exchange): 10-formyltetrahydrofolate-[Glu](6) [model boundary] = 10-formyltetrahydrofolate-[Glu](6) [extracellular]
- VMH 10FTHF6GLUtl: 10-formyltetrahydrofolate-[Glu](6) [cytosol] => 10-formyltetrahydrofolate-[Glu](6) [lysosome]
- VMH 10FTHF6GLUtm: 10-formyltetrahydrofolate-[Glu](6) [mitochondrion] => 10-formyltetrahydrofolate-[Glu](6) [cytosol]
